# NISHIMURA_ABI1_AHG2-1_DN

Organism: Arabidopsis thaliana
Source: PlantGSEA

Decreased by abi1 in ahg2-1 back ground. (Table S3 PubmedID:19892832)

ABA and salicylic acid (SA) are believed to act antagonistically. We previously reported that an ABA-hypersensitive mutant ahg2-1, which had reduced expression of poly(A)-specific ribonuclease (PARN), exhibited pleiotropic phenotypes including unique enhanced ABA- and SA-sensitive phenotypes. In this study, we characterized the increased SA-sensitive phenotype of this mutant in detail and addressed its relationship with ABA-related and dwarf phenotypes. We found that the ahg2-1 mutant had a high endogenous SA level and an elevated resistance to bacterial pathogens. Double mutant analyses showed that Arabidopsis plants defective in the SA signaling pathway (npr1 and pad4 mutants and nahG transgenic plants) could suppress neither the ABA hypersensitivity nor the dwarf phenotypes. These results indicate that ABA-related, SA-related and dwarf phenotypes of the ahg2-1 mutant are independent of each other. To obtain more insight into the molecular basis of the effect of ahg2-1, microarray analyses were conducted not only for ahg2-1 but also for ahg2sid2 or ahg2abi1 so as to reduce the secondary effects of SA or ABA. The resulting Data indicate that ahg2-1 has a unique gene expression profile, consistent with the novel phenotype of this mutant. Detailed comparison of the expression profiles of up- or down-regulated genes implied that ahg2-1 somehow affects mitochondrial function. Our Data suggest that a partial loss of PARN activity affects ABA, SA and mitochondrial function independently, and that the regulation of mRNA levels is deeply implicated in diverse cellular functions

Genes (144):
- ACX1 (acyl-CoA oxidase 1)
- AGD6 (ARF-GAP domain 6)
- APL3 (Glucose-1-phosphate adenylyltransferase family protein)
- ARAD2 (Exostosin family protein)
- AT14A (transmembrane protein, putative (DUF677))
- AT1G10730 (Clathrin adaptor complexes medium subunit family protein)
- AT3G16750 (uncharacterized protein)
- AT3G19515 (apoptosis inhibitor)
- AT3G44430 (uncharacterized protein)
- AT3G46370 (Leucine-rich repeat protein kinase family protein)
- AT3G46450 (SEC14 cytosolic factor family protein / phosphoglyceride transfer family protein)
- AT3G61010 (Ferritin/ribonucleotide reductase-like family protein)
- AT4G00880 (SAUR-like auxin-responsive protein family)
- AT4G01590 (DNA-directed RNA polymerase III subunit)
- AT4G01910 (Cysteine/Histidine-rich C1 domain family protein)
- AT4G01920 (Cysteine/Histidine-rich C1 domain family protein)
- AT4G02410 (Concanavalin A-like lectin protein kinase family protein)
- AT4G02850 (phenazine biosynthesis PhzC/PhzF family protein)
- AT4G05040 (ankyrin repeat family protein)
- AT4G11100 (gelsolin protein)
- AT4G13050 (Acyl-ACP thioesterase)
- AT4G13100 (RING/U-box superfamily protein)
- AT4G13630 (zein-binding protein (Protein of unknown function, DUF593))
- AT4G16710 (glycosyltransferase family protein 28)
- AT4G16880 (Leucine-rich repeat (LRR) family protein)
- AT4G16900 (Disease resistance protein (TIR-NBS-LRR class) family)
- AT4G16940 (Disease resistance protein (TIR-NBS-LRR class) family)
- AT4G16960 (disease resistance protein (TIR-NBS-LRR class))
- AT4G16980 (arabinogalactan-protein family)
- AT4G18580 (uncharacterized protein)
- AT4G19400 (Profilin family protein)
- AT4G19500 (nucleoside-triphosphatase/transmembrane receptor/nucleotide binding/ATP binding protein)
- AT4G19510 (Disease resistance protein (TIR-NBS-LRR class))
- AT4G20480 (Putative endonuclease or glycosyl hydrolase)
- AT4G21630 (Subtilase family protein)
- AT4G21640 (Subtilase family protein)
- AT4G21650 (Subtilase family protein)
- AT4G22730 (Leucine-rich repeat protein kinase family protein)
- AT4G22740 (glycine-rich protein)
- AT4G25710 (Galactose oxidase/kelch repeat superfamily protein)
- AT4G25780 (CAP (Cysteine-rich secretory proteins, Antigen 5, and Pathogenesis-related 1 protein) superfamily protein)
- AT4G26790 (GDSL-like Lipase/Acylhydrolase superfamily protein)
- AT4G28100 (uncharacterized protein)
- AT4G29020 (glycine-rich protein)
- AT4G32960 (BRISC/BRCA1-A complex protein)
- AT4G36150 (Disease resistance protein (TIR-NBS-LRR class) family)
- AT4G39955 (alpha/beta-Hydrolases superfamily protein)
- AT5G13900 (Bifunctional inhibitor/lipid-transfer protein/seed storage 2S albumin superfamily protein)
- AT5G39990 (Core-2/I-branching beta-1,6-N-acetylglucosaminyltransferase family protein)
- AT5G40500 (uncharacterized protein)
- AT5G40830 (S-adenosyl-L-methionine-dependent methyltransferases superfamily protein)
- AT5G41140 (Myosin heavy chain-related protein)
- AT5G41650 (Lactoylglutathione lyase / glyoxalase I family protein)
- AT5G42720 (Glycosyl hydrolase family 17 protein)
- AT5G43150 (elongation factor)
- AT5G43740 (Disease resistance protein (CC-NBS-LRR class) family)
- AT5G44580 (uncharacterized protein)
- AT5G44920 (Toll-Interleukin-Resistance (TIR) domain family protein)
- AT5G45020 (Glutathione S-transferase family protein)
- AT5G45500 (RNI-like superfamily protein)
- AT5G47610 (RING/U-box superfamily protein)
- AT5G47800 (Phototropic-responsive NPH3 family protein)
- AT5G47940 (40S ribosomal protein S27)
- AT5G50120 (Transducin/WD40 repeat-like superfamily protein)
- AT5G50130 (NAD(P)-binding Rossmann-fold superfamily protein)
- AT5G50520 (Major facilitator superfamily protein)
- AT5G50550 (Transducin/WD40 repeat-like superfamily protein)
- AT5G50565 (uncharacterized protein)
- AT5G50630 (Major facilitator superfamily protein)
- AT5G50650 (Transducin/WD40 repeat-like superfamily protein)
- AT5G50665 (uncharacterized protein)
- AT5G53050 (alpha/beta-Hydrolases superfamily protein)
- AT5G55790 (uncharacterized protein)
- AT5G56380 (F-box/RNI-like/FBD-like domains-containing protein)
- AT5G56910 (Proteinase inhibitor I25, cystatin, conserved region)
- AT5G57000 (DEAD-box ATP-dependent RNA helicase)
- AT5G57410 (Afadin/alpha-actinin-binding protein)
- AT5G59130 (Subtilase family protein)
- AT5G62140 (ATP-dependent Clp protease ATP-binding subunit)
- AT5G62210 (Embryo-specific protein 3, (ATS3))
- AT5G63020 (Disease resistance protein (CC-NBS-LRR class) family)
- AT5G63080 (2-oxoglutarate (2OG) and Fe(II)-dependent oxygenase superfamily protein)
- AT5G65850 (F-box and associated interaction domains-containing protein)
- AT5G66060 (2-oxoglutarate (2OG) and Fe(II)-dependent oxygenase superfamily protein)
- ATR (Ataxia telangiectasia-mutated and RAD3-like protein)
- BAT5 (bile acid transporter 5)
- BBX31 (B-box type zinc finger family protein)
- CAT2 (cationic amino acid transporter 2)
- CHR1 (chromatin remodeling 1)
- CKX4 (cytokinin oxidase 4)
- CLH2 (chlorophyllase 2)
- CNGC1 (cyclic nucleotide gated channel 1)
- CTC1 (conserved telomere maintenance component 1)
- CYP707A1 (cytochrome P450, family 707, subfamily A, polypeptide 1)
- CYP76C2 (cytochrome P450, family 76, subfamily C, polypeptide 2)
- CYP81D5 (cytochrome P450, family 81, subfamily D, polypeptide 5)
- CYP81F4 (cytochrome P450, family 81, subfamily F, polypeptide 4)
- DML1 (demeter-like 1)
- DMP1 (transmembrane protein, putative (DUF679 domain membrane protein 1))
- EDA4 (Bifunctional inhibitor/lipid-transfer protein/seed storage 2S albumin superfamily protein)
- EDS5 (MATE efflux family protein)
- ELI3-2 (cinnamyl alcohol dehydrogenase 8)
- EMB3103 (Pentatricopeptide repeat (PPR) superfamily protein)
- EMB3129 (GTP-binding family protein)
- ENT6 (equilibrative nucleoside transporter 6)
- EXLB1 (expansin-like B1)
- FLDH (NAD(P)-binding Rossmann-fold superfamily protein)
- FUR1 (Major facilitator superfamily protein)
- GAE3 (UDP-D-glucuronate 4-epimerase 3)
- GATL6 (galacturonosyltransferase 6)
- GRXC1 (Thioredoxin superfamily protein)
- IBM1 (Transcription factor jumonji (jmjC) domain-containing protein)
- KCS20 (3-ketoacyl-CoA synthase 20)
- maMYB (Duplicated homeodomain-like superfamily protein)
- MAPKKK9 (mitogen-activated protein kinase kinase kinase 9)
- MEKK1 (MAPK/ERK kinase kinase 1)
- MOB1-like (Mob1/phocein family protein)
- MSRB2 (methionine sulfoxide reductase B 2)
- MSRB5 (methionine sulfoxide reductase B5)
- NYE1 (non-yellowing 1)
- OPT7 (oligopeptide transporter 7)
- ORP2B (OSBP(oxysterol binding protein)-related protein 2B)
- PAD3 (Cytochrome P450 superfamily protein)
- PAP27 (purple acid phosphatase 27)
- petD (cytochrome b6/f complex subunit IV)
- PFK2 (phosphofructokinase 2)
- PHT4;3 (phosphate transporter 4;3)
- PLDGAMMA2 (phospholipase D gamma 2)
- PP2-A8 (phloem protein 2-A8)
- RLM3 (disease resistance protein (TIR-NBS class))
- RPL27 (ribosomal protein large subunit 27)
- RPP4 (Disease resistance protein (TIR-NBS-LRR class) family)
- RTFL5 (ROTUNDIFOLIA like 5)
- SNC1 (TIR-NBS-LRR class disease resistance protein)
- SPDS3 (spermidine synthase 3)
- SPL2
- SQP1 (FAD/NAD(P)-binding oxidoreductase family protein)
- Tic20-IV (translocon at the inner envelope membrane of chloroplasts 20-IV)
- TPPH (Haloacid dehalogenase-like hydrolase (HAD) superfamily protein)
- UBQ11 (ubiquitin 11)
- UGT85A1 (UDP-Glycosyltransferase superfamily protein)
- UNE10 (basic helix-loop-helix (bHLH) DNA-binding superfamily protein)
- VPS54 (VPS54)
- WOX2 (WUSCHEL related homeobox 2)

Authors: Liming Lai and Xijin Ge
Collection: Literature
